Organism: Saccharomyces cerevisiae S288C
EC: 3.7.1.3

## Function
Catalyzes the cleavage of L-kynurenine (L-Kyn) and L-3-hydroxykynurenine (L-3OHKyn) into anthranilic acid (AA) and 3-hydroxyanthranilic acid (3-OHAA), respectively.

## Reactions catalysed
 3-hydroxy-L-kynurenine + Water => L-Alanine + Hydrogen Ion + 3-Hydroxyanthranilic acid
L-Kynurenine + Water => Hydrogen Ion + L-Alanine + 2-Aminobenzoic acid

Enzyme or complex: Kynureninase (BNA5, UniProt Q05979)